Multifaceted biological processes and pathways that are identified to be associated with AD progression
Transcriptomic predictors of rapid progression from mild cognitive impairment to Alzheimer's disease. Yi-Long Huang, et al. Alzheimers Res Ther. 2025;17(NA). PMC11697870, F5

Multifaceted biological processes and pathways that are identified to be associated with AD progression. Our study revealed that multiple biological pathways and processes appear to be involved in the rapid progression of high-risk patients from P-MCI to AD, and that an integrated investigation of DESeq2 and machine learning methods should accelerate the discovery of biomarker signatures that will reveal the multifaceted nature of the molecular pathogenesis during AD disease progression

Candidate Homo sapiens genes, from OCR of the figure and alias matching: ABCB1, GP6, BCR
